Pathway figure: Proposed pathway for acridine formation
Paper: PMC6278640
